Pathway figure: Comparison of Cellular Uptake and Inflammatory Response via Toll-Like Receptor 4 to Lipopolysaccharide and Titanium Dioxide Nanoparticles
Paper: Comparison of Cellular Uptake and Inflammatory Response via Toll-Like Receptor 4 to Lipopolysaccharide and Titanium Dioxide Nanoparticles. Sharmy Saimon Mano, et al. Int J Mol Sci. 2013 Jul;14(7):13154-13170. PMC3742180, F8
Text mining of the figure suggests these Homo sapiens genes: TLR4, CD14, LBP
Text mining of the figure suggests these Mus musculus genes: Tlr4, Cd14, Lbp

Caption: Schematic representation of the LPS-induced, TLR 4-mediated NF-κB signaling pathway: (1) LPS form Gram-negative bacteria complex with LPS-binding protein (LBP) in the cells; (2) This LPS and LBP complex then binds to CD 14 receptor; (3) The LPS, LBP, and CD 14 complexes in turn interact with MD 2 and the transmembrane protein TLR 4; (4) This induces the activation of the NF-κB signaling pathway; (5) Translocation of NF-κB to the nucleus induces the transcription of mRNA for several proteins such as inflammatory cytokines; (6) Translation of inflammatory cytokines such as IL-6.
